Ribonucleotide reductase
Type: complex
Organism: Homo sapiens
Identifier: SIGNOR-C233
Members: RRM1, RRM2

Targets:
1. Ribonucleotide reductase (complex) up-regulates DNA_repair (phenotype) (indirect). PMID 14583450